INO2 (SGD:S000002530)
GO-CAM causal activity model. Organism: Saccharomyces cerevisiae S288C.

Annotated activities:
- INO2 acts in positive regulation of transcription by RNA polymerase II (input INO1) [PMID 8125958]
- INO2 acts in phospholipid biosynthetic process [PMID 8125958]
Other statements:
- INO2 (contributes to DNA-binding transcription activator activity, RNA polymerase II-specific) [PMID 8195172]
- INO2 (contributes to RNA polymerase II cis-regulatory region sequence-specific DNA binding (part of positive regulation of transcription by RNA polymerase II)) [PMID 8195172]
- INO2 (located in nucleus) [PMID 8012448]
- INO2 (part of RNA polymerase II transcription regulator complex) [PMID 8195172]